Pathway figure: N6-methyladenosine-mediated SH3BP5-AS1 upregulation promotes GEM chemoresistance in pancreatic cancer by activating the Wnt signaling pathway
Paper: N6-methyladenosine-mediated SH3BP5-AS1 upregulation promotes GEM chemoresistance in pancreatic cancer by activating the Wnt signaling pathway. Chengjie Lin, et al. Biol Direct. 2022;17:33. PMC9673340, F9
Candidate Homo sapiens genes, from OCR of the figure and alias matching: ALKBH5, IGF2BP1, SH3BP5-AS1, GEM, CTBP1

Caption: The schematic diagram of the carcinogenesis role of SH3BP5-AS1 in PC and its mechanism
